Irak4 (MGI:MGI:2182474)
GO-CAM causal activity model. Organism: Mus musculus.

Annotated activities:
- Irak4 has interleukin-1 receptor binding; input Il1r1 [PMID 15292196]
- Irak4 acts causally upstream of or within cytokine production [PMID 15292196]
- Irak4 acts causally upstream of or within positive regulation of canonical NF-kappaB signal transduction [GO_REF:0000008]
- Irak4 acts causally upstream of or within cytokine-mediated signaling pathway [PMID 15292196]